Failure in vascular repair mechanisms, Unresolved blood loss (hemorrhage)
Key event 1130, AOP-Wiki

Level of organisation: Organ
Organ: vascular system
Component: process hemorrhage (MP:0001914), action increased
Component: process wound healing (GO:0042060), action abnormal
Upstream events: Under carboxylated clotting factors will not assemble on cell surfaces to form clot, Failure of secondary hemostasis
Downstream events: Blood loss and development of anemia, Impaired oxygen delivery and nutrient delivery to tissue, impaired carbon dioxide and waste product removal

Part of:
- Anticoagulant rodenticide inhibition of vitamin K epoxide reductase resulting coagulopathy and hemorrhage (AOP 187, as key event)